Data on one enzyme class from the literature (BRENDA) (part 3 of 12)
Reaction: protoheme + 3 [reduced NADPH-hemoprotein reductase] + 3 O2 = Biliverdin + Fe2+ + CO + 3 [oxidized NADPH-hemoprotein reductase] + 3 H2O
IC50 in Rattus norvegicus: 0.0017 mM for (2R,4R)-2-[2-(4-chlorophenyl)ethyl]-4-[(4-cyanophenoxy)methyl]-2-[(1H-imidazol-1-yl)methyl]-1,3-dioxolane hydrochloride (HO-2) [Vlahakis 2009]; 0.00173 mM for (2R,4R)-2-[2-(4-chlorophenyl)ethyl]-2-[(1H-imidazol-1-yl)methyl]-4-(methoxymethyl)-1,3-dioxolane hydrochloride monohydrate (HO-1) [Vlahakis 2009]; 0.0018 mM for (2R,4R)-2-[2-(4-chlorophenyl)ethyl]-4-[(4-hydroxyphenoxy)methyl]-2-[(1H-imidazol-1-yl)methyl]-1,3-dioxolane hydrochloride (HO-1) [Vlahakis 2009]; 0.002 mM for (2R,4R)-4-[(biphenyl-4-yloxy)methyl]-2-[2-(4-chlorophenyl)ethyl]-2-[(1H-imidazol-1-yl)methyl]-1,3-dioxolane hydrochloride (HO-1) [Vlahakis 2009]; 0.0021 mM for (2R,4S)-4-[(4-bromophenylsulfanyl)methyl]-2-[2-(4-chlorophenyl)ethyl]-2-[(1H-imidazol-1-yl)methyl]-1,3-dioxolane hydrochloride (HO-1) [Vlahakis 2009]; 0.0021 mM for (2R,4S)-2-[2-(4-chlorophenyl)ethyl]-2-[(1H-imidazol-1-yl)methyl]-4-[((5-trifluoromethyl)pyridin-2-ylsulfanyl)methyl]-1,3-dioxolane hydrochloride (HO-1) [Vlahakis 2009]; 0.0022 mM for (2R,4S)-2-[2-(4-chlorophenyl)ethyl]-4-[(4-fluorophenylsulfanyl)methyl]-2-[(1H-imidazol-1-yl)methyl]-1,3-dioxolane hydrochloride (HO-1) [Vlahakis 2009]; 0.0024 mM for (2R,4S)-4-[(4-bromophenylsulfanyl)methyl]-2-[2-(4-chlorophenyl)ethyl]-2-[(1H-imidazol-1-yl)methyl]-1,3-dioxolane hydrochloride (HO-2) [Vlahakis 2009]; 0.0025 mM for (2R,4S)-2-[2-(4-chlorophenyl)ethyl]-2-[(1H-imidazol-1-yl)methyl]-4-[(4-methoxyphenylsulfanyl)methyl]-1,3-dioxolane hydrochloride (HO-2) [Vlahakis 2009]; 0.0028 mM for (2R,4S)-2-[2-(4-chlorophenyl)ethyl]-4-[(4-chlorophenylsulfanyl)methyl]-2-[(1H-imidazol-1-yl)methyl]-1,3-dioxolane hydrochloride (HO-1) [Vlahakis 2009]; 0.0033 mM for (2R,4R)-2-[2-(4-chlorophenyl)ethyl]-2-[(1H-imidazol-1-yl)methyl]-4-(methoxymethyl)-1,3-dioxolane hydrochloride monohydrate (HO-2) [Vlahakis 2009]; 0.0035 mM for (2R,4R)-4-[(4-bromophenoxy)methyl]-2-[2-(4-chlorophenyl)ethyl]-2-[(1H-imidazol-1-yl)methyl]-1,3-dioxolane hydrochloride (HO-1) [Vlahakis 2009]; 0.0035 mM for (2R,4S)-4-(chloromethyl)-2-[2-(4-chlorophenyl)ethyl]-2-[(1H-imidazol-1-yl)methyl]-1,3-dioxolane hydrochloride monohydrate (HO-1) [Vlahakis 2009]; 0.0036 mM for (2R,4R)-4-(azidomethyl)-2-[2-(4-chlorophenyl)ethyl]-2-[(1H-imidazol-1-yl)methyl]-1,3-dioxolane (HO-1) [Vlahakis 2009]; 0.0044 mM for (2R,4S)-2-[2-(4-chlorophenyl)ethyl]-4-(fluoromethyl)-2-[(1H-imidazol-1-yl)methyl]-1,3-dioxolane hydrochloride (HO-2) [Vlahakis 2009]; 0.005 mM for (2R,4S)-4-[(3-bromophenylsulfanyl)methyl]-2-[2-(4-chlorophenyl)ethyl]-2-[(1H-imidazol-1-yl)methyl]-1,3-dioxolane hydrochloride (HO-1) [Vlahakis 2009]
IC50 in Rattus norvegicus: 0.005 mM for (2R,4S)-2-[2-(4-chlorophenyl)ethyl]-4-[(4-fluorophenylsulfanyl)methyl]-2-[(1H-imidazol-1-yl)methyl]-1,3-dioxolane hydrochloride (HO-2) [Vlahakis 2009]; 0.006 mM for (2R,4S)-2-[2-(4-chlorophenyl)ethyl]-2-[(1H-imidazol-1-yl)methyl]-4-[(4-nitrophenylsulfanyl)methyl]-1,3-dioxolane hydrochloride (HO-1) [Vlahakis 2009]; 0.006 mM for (2R,4S)-4-[(2-bromophenylsulfanyl)methyl]-2-[2-(4-chlorophenyl)ethyl]-2-[(1H-imidazol-1-yl)methyl]-1,3-dioxolane hydrochloride (HO-1) [Vlahakis 2009]; 0.0071 mM for (2R,4R)-2-[2-(4-chlorophenyl)ethyl]-4-[(4-hydroxyphenoxy)methyl]-2-[(1H-imidazol-1-yl)methyl]-1,3-dioxolane hydrochloride (HO-2) [Vlahakis 2009]; 0.009 mM for (2R,4R)-2-[2-(4-chlorophenyl)ethyl]-2-[(1H-imidazol-1-yl)methyl]-4-[(4-iodophenoxy)methyl]-1,3-dioxolane hydrochloride (HO-1) [Vlahakis 2009]; 0.009 mM for (2R,4S)-2-[2-(4-chlorophenyl)ethyl]-2-[(1H-imidazol-1-yl)methyl]-4-[(methylthio)methyl]-1,3-dioxolane hydrochloride (HO-1) [Vlahakis 2009]; 0.01 mM for (2R,4R)-2-[2-(4-chlorophenyl)ethyl]-2-[(1H-imidazol-1-yl)methyl]-4-[(1H-imidazol-1-yl)methyl]-1,3-dioxolane dihydrochloride dihydrate (HO-1) [Vlahakis 2009]; 0.012 mM for (2R,4R)-2-[2-(4-chlorophenyl)ethyl]-4-(hydroxymethyl)-2-[(1H-imidazol-1-yl)methyl]-1,3-dioxolane hydrochloride (HO-1) [Vlahakis 2009]; 0.012 mM for (2R,4S)-2-[2-(4-chlorophenyl)ethyl]-4-[(4-chlorophenylsulfanyl)methyl]-2-[(1H-imidazol-1-yl)methyl]-1,3-dioxolane hydrochloride (HO-2) [Vlahakis 2009]; 0.0123 mM for (2R,4S)-4-[(2-bromophenylsulfanyl)methyl]-2-[2-(4-chlorophenyl)ethyl]-2-[(1H-imidazol-1-yl)methyl]-1,3-dioxolane hydrochloride (HO-2) [Vlahakis 2009]; 0.013 mM for (2R,4R)-4-[(4-aminophenoxy)methyl]-2-[2-(4-chlorophenyl)ethyl]-2-[(1H-imidazol-1-yl)methyl]-1,3-dioxolane dihydrochloride (HO-2) [Vlahakis 2009]; 0.015 mM for (2R,4R)-2-[2-(4-chlorophenyl)ethyl]-2-[(1H-imidazol-1-yl)methyl]-4-[(4-iodophenoxy)methyl]-1,3-dioxolane hydrochloride (HO-2) [Vlahakis 2009]; 0.016 mM for (2R,4S)-2-[2-(4-chlorophenyl)ethyl]-2-[(1H-imidazol-1-yl)methyl]-4-[((5-trifluoromethyl)pyridin-2-ylsulfanyl)methyl]-1,3-dioxolane hydrochloride (HO-2) [Vlahakis 2009]; 0.019 mM for (2R,4S)-2-[2-(4-chlorophenyl)ethyl]-2-[(1H-imidazol-1-yl)methyl]-4-[(4-nitrophenylsulfanyl)methyl]-1,3-dioxolane hydrochloride (HO-2) [Vlahakis 2009]; 0.019 mM for (2R,4R)-2-[2-(4-chlorophenyl)ethyl]-2-[(1H-imidazol-1-yl)methyl]-4-[(4-methoxyphenoxy)methyl]-1,3-dioxolane hydrochloride (HO-2) [Vlahakis 2009]; 0.019 mM for (2R,4S)-2-[2-(4-chlorophenyl)ethyl]-2-[(1H-imidazol-1-yl)methyl]-4-[(methylthio)methyl]-1,3-dioxolane hydrochloride (HO-2) [Vlahakis 2009]
IC50 in Rattus norvegicus: 0.022 mM for (2R,4S)-4-[(3-bromophenylsulfanyl)methyl]-2-[2-(4-chlorophenyl)ethyl]-2-[(1H-imidazol-1-yl)methyl]-1,3-dioxolane hydrochloride (HO-2) [Vlahakis 2009]; 0.022 mM for (2R,4R)-4-[(4-bromophenoxy)methyl]-2-[2-(4-chlorophenyl)ethyl]-2-[(1H-imidazol-1-yl)methyl]-1,3-dioxolane hydrochloride (HO-2) [Vlahakis 2009]; 0.025 mM for (2R,4S)-2-[2-(4-chlorophenyl)ethyl]-2-[(1H-imidazol-1-yl)methyl]-4-[(pyridin-4-ylsulfanyl)methyl]-1,3-dioxolane dihydrochloride (HO-1) [Vlahakis 2009]; 0.026 mM for (2R,4R)-2-[2-(4-chlorophenyl)ethyl]-2-[(1H-imidazol-1-yl)methyl]-4-[(1H-imidazol-1-yl)methyl]-1,3-dioxolane dihydrochloride dihydrate (HO-2) [Vlahakis 2009]; 0.03 mM for (2R,4S)-2-[2-(4-chlorophenyl)ethyl]-2-[(1H-imidazol-1-yl)methyl]-4-[(naphthalen-2-ylsulfanyl)methyl]-1,3-dioxolane hydrochloride (HO-2) [Vlahakis 2009]; 0.034 mM for (2R,4S)-2-[2-(4-chlorophenyl)ethyl]-2-[(1H-imidazol-1-yl)methyl]-4-[(phenylsulfanyl)methyl]-1,3-dioxolane hydrochloride (HO-2) [Vlahakis 2009]; 0.038 mM for (2R,4R)-4-(azidomethyl)-2-[2-(4-chlorophenyl)ethyl]-2-[(1H-imidazol-1-yl)methyl]-1,3-dioxolane (HO-2) [Vlahakis 2009]; 0.043 mM for (2R,4R)-4-[(biphenyl-4-yloxy)methyl]-2-[2-(4-chlorophenyl)ethyl]-2-[(1H-imidazol-1-yl)methyl]-1,3-dioxolane hydrochloride (HO-2) [Vlahakis 2009]; 0.069 mM for (2R,4S)-2-[2-(4-chlorophenyl)ethyl]-2-[(1H-imidazol-1-yl)methyl]-4-[(pyridin-4-ylsulfanyl)methyl]-1,3-dioxolane dihydrochloride (HO-2) [Vlahakis 2009]; 0.1 mM for (2R,4R)-4-[((4-adamantan-1-yl)phenoxy)methyl]-2-[2-(4-chlorophenyl)ethyl]-2-[(1H-imidazol-1-yl)methyl]-1,3-dioxolane hydrochloride (HO-1) [Vlahakis 2009]; 0.1 mM for (2R,4R)-4-[((4-adamantan-1-yl)phenoxy)methyl]-2-[2-(4-chlorophenyl)ethyl]-2-[(1H-imidazol-1-yl)methyl]-1,3-dioxolane hydrochloride (HO-2) [Vlahakis 2009]; 0.1 mM for (2R,4R)-2-[2-(4-chlorophenyl)ethyl]-4-(hydroxymethyl)-2-[(1H-imidazol-1-yl)methyl]-1,3-dioxolane hydrochloride (HO-2) [Vlahakis 2009]; 0.122 mM for (2R,4S)-4-(chloromethyl)-2-[2-(4-chlorophenyl)ethyl]-2-[(1H-imidazol-1-yl)methyl]-1,3-dioxolane hydrochloride monohydrate (HO-2) [Vlahakis 2009]; 0.00006 mM for (2-[2-(4-chlorophenyl)ethyl]-2-[1H-imidazol-1-yl)methyl]-1,3-dioxolane (substitution of the chlorophenyl group in the western region to a iodophenyl group) [Rahman 2010]; 0.00014 mM for (2-[2-(4-chlorophenyl)ethyl]-2-[1H-imidazol-1-yl)methyl]-1,3-dioxolane (substitution of the chlorophenyl group in the western region to a bromophenyl group) [Rahman 2010]; 0.0014 mM for (2-[2-(4-chlorophenyl)ethyl]-2-[1H-imidazol-1-yl)methyl]-1,3-dioxolane (substitution of the chlorophenyl group in the western region to a fluorophenyl group) [Rahman 2010]
IC50 in Rattus norvegicus: 0.004 mM for (2-[2-(4-chlorophenyl)ethyl]-2-[1H-imidazol-1-yl)methyl]-1,3-dioxolane [Rahman 2010]; 0.0062 mM for (2-[2-(4-chlorophenyl)ethyl]-2-[1H-imidazol-1-yl)methyl]-1,3-dioxolane (substitution of the chlorophenyl group in the western region to a phenyl group) [Rahman 2010]; 0.007 mM for 1-(adamantan-1-yl)-2-(1H-imidazol-1-yl)ethanone [Rahman 2010]; 0.0021 mM for 1-[4-(3-bromophenoxy)butyl]-1H-imidazole (pH 7.4, 37°C) [Sorrenti 2012]; 0.0025 mM for 1-(4-bromophenyl)-2-(1H-imidazol-1-yl)ethanone (pH 7.4, 37°C) [Sorrenti 2012]; 0.01 mM for 1-[6-(4-bromophenoxy)exyl]-1H-imidazole (pH 7.4, 37°C) [Sorrenti 2012]; 0.01 mM for 2-(1H-imidazol-1-yl)-1-(4-nitrophenyl)ethanol (pH 7.4, 37°C) [Sorrenti 2012]; 0.028 mM for 1-(2-phenoxyethyl)-1H-imidazole (pH 7.4, 37°C) [Sorrenti 2012]; 0.1 mM for 1-(4-bromophenyl)-2-[2-(1-methylethyl)-1H-imidazol-1-yl]ethanone (pH 7.4, 37°C) [Sorrenti 2012]; 0.0027 mM for 1-(4-bromobenzyl)-2-(1H-imidazol-1-yl)methyl-1H-benzimidazole (isoform HO-1, at pH 7.4 and 37°C) [Kong 2015]; 0.0033 mM for 1-(4-chlorobenzyl)-2-cyclopentylmethyl-1H-benzimidazole (isoform HO-2, at pH 7.4 and 37°C) [Kong 2015]; 0.0042 mM for 1-(4-bromobenzyl)-2-(1H-imidazol-1-yl)methyl-1H-benzimidazole (isoform HO-2, at pH 7.4 and 37°C) [Kong 2015]; 0.0043 mM for 1-(4-chlorobenzyl)-2-(2-norbornylmethyl)-1H-benzimidazole (isoform HO-2, at pH 7.4 and 37°C) [Kong 2015]; 0.0044 mM for 2-(1H-imidazol-1-yl)methyl-1-(4-methylbenzyl)-1H-benzimidazole (isoform HO-1, at pH 7.4 and 37°C) [Kong 2015]; 0.0051 mM for 1-(4-bromobenzyl)-2-(norborn-2-yl)methyl-1H-benzimidazole (isoform HO-2, at pH 7.4 and 37°C) [Kong 2015]; 0.0053 mM for 1-(4-chlorobenzyl)-2-(1H-imidazol-1-yl)methyl-1H-benzimidazole (isoform HO-1, at pH 7.4 and 37°C) [Kong 2015]; 0.0054 mM for 1-chlorobenzyl-2-cyclohexylmethyl-1H-benzimidazole (isoform HO-2, at pH 7.4 and 37°C) [Kong 2015]; 0.0054 mM for 1-bromobenzyl-2-cyclohexylmethyl-1H-benzimidazole (isoform HO-2, at pH 7.4 and 37°C) [Kong 2015]; 0.0063 mM for 1-benzyl-2-(norborn-2-yl)methyl-1H-benzimidazole (isoform HO-2, at pH 7.4 and 37°C) [Kong 2015]; 0.0073 mM for 1-benzyl-2-(1H-imidazol-1-yl)methyl-1H-benzimidazole (isoform HO-1, at pH 7.4 and 37°C) [Kong 2015]; 0.0079 mM for 2-(1H-imidazol-1-yl)methyl-1-(4-methylbenzyl)-1H-benzimidazole (isoform HO-2, at pH 7.4 and 37°C) [Kong 2015]; 0.0084 mM for 1-(4-bromobenzyl)-2-cyclopentylmethyl-1H-benzimidazole (isoform HO-2, at pH 7.4 and 37°C) [Kong 2015]; 0.0085 mM for 1-(4-chlorobenzyl)-2-(1H-imidazol-1-yl)methyl-1H-benzimidazole (isoform HO-2, at pH 7.4 and 37°C) [Kong 2015]
IC50 in Rattus norvegicus: 0.0086 mM for 2-cyclopentylmethyl-1-(4-methylbenzyl)-1H-benzimidazole (isoform HO-2, at pH 7.4 and 37°C) [Kong 2015]; 0.0103 mM for 1-benzyl-2-cyclohexylmethyl-1H-benzimidazole hydrochloride (isoform HO-2, at pH 7.4 and 37°C) [Kong 2015]; 0.0112 mM for 1-(4-methylbenzyl)-2-(norborn-2-yl)methyl-1H-benzimidazole (isoform HO-2, at pH 7.4 and 37°C) [Kong 2015]; 0.0173 mM for 1-(n-hexyl)-2-(norborn-2-yl)methyl-1H-benzimidazole (isoform HO-2, at pH 7.4 and 37°C) [Kong 2015]; 0.0174 mM for 2-cyclohexylmethyl-1-(4-methylbenzyl)-1H-benzimidazole (isoform HO-1, at pH 7.4 and 37°C) [Kong 2015]; 0.0181 mM for 2-cyclopentylmethyl-1-(4-methylbenzyl)-1H-benzimidazole (isoform HO-1, at pH 7.4 and 37°C) [Kong 2015]; 0.0223 mM for 2-cyclohexylmethyl-1-(n-hexyl)-1H-benzimidazole (isoform HO-2, at pH 7.4 and 37°C) [Kong 2015]; 0.0301 mM for 1-(4-bromobenzyl)-2-(N-morpholinyl)methyl-1H-benzimidazole (isoform HO-2, at pH 7.4 and 37°C) [Kong 2015]; 0.0319 mM for 1-(4-chlorobenzyl)-2-(N-morpholinyl)methyl-1H-benzimidazole (isoform HO-2, at pH 7.4 and 37°C) [Kong 2015]; 0.0324 mM for 1-(4-chlorobenzyl)-2-cyclopentylmethyl-1H-benzimidazole (isoform HO-1, at pH 7.4 and 37°C) [Kong 2015]; 0.0363 mM for 2-(1-cyclopentylmethyl)-1-(n-hexyl)-1H-benzimidazole (isoform HO-2, at pH 7.4 and 37°C) [Kong 2015]; 0.0475 mM for 2-(1H-imidazol-1-yl)methyl-1H-benzimidazole (isoform HO-1, at pH 7.4 and 37°C) [Kong 2015]; 0.0499 mM for 1-benzyl-2-(1H-imidazol-1-yl)methyl-1H-benzimidazole (isoform HO-2, at pH 7.4 and 37°C) [Kong 2015]; 0.0509 mM for 1-(n-heptyl)-2-(norborn-2-yl)methyl-1H-benzimidazole (isoform HO-2, at pH 7.4 and 37°C) [Kong 2015]; 0.0572 mM for 2-cyclohexylmethyl-1-(n-heptyl)-1H-benzimidazole (isoform HO-2, at pH 7.4 and 37°C) [Kong 2015]; 0.0643 mM for 1-benzyl-2-(N-morpholinyl)methyl-1H-benzimidazole (isoform HO-2, at pH 7.4 and 37°C) [Kong 2015]; 0.0756 mM for 1-(4-bromobenzyl)-2-cyclopentylmethyl-1H-benzimidazole (isoform HO-1, at pH 7.4 and 37°C) [Kong 2015]; 0.1 mM for 2-(N-morpholinyl)methyl-1H-benzimidazole (IC50 above 0.1 mM, isoform HO-1, at pH 7.4 and 37°C) [Kong 2015]; 0.1 mM for 1-benzyl-2-(N-morpholinyl)methyl-1H-benzimidazole (IC50 above 0.1 mM, isoform HO-1, at pH 7.4 and 37°C) [Kong 2015]; 0.1 mM for 1-(4-methylbenzyl)-2-(N-morpholinyl)methyl-1H-benzimidazole (IC50 above 0.1 mM, isoform HO-1, at pH 7.4 and 37°C) [Kong 2015]; 0.1 mM for 1-(4-chlorobenzyl)-2-(N-morpholinyl)methyl-1H-benzimidazole (IC50 above 0.1 mM, isoform HO-1, at pH 7.4 and 37°C) [Kong 2015]
IC50 in Rattus norvegicus: 0.1 mM for 1-(4-bromobenzyl)-2-(N-morpholinyl)methyl-1H-benzimidazole (IC50 above 0.1 mM, isoform HO-1, at pH 7.4 and 37°C) [Kong 2015]; 0.1 mM for 2-cyclopentylmethyl-1H-benzimidazole (IC50 above 0.1 mM, isoform HO-1, at pH 7.4 and 37°C) [Kong 2015]; 0.1 mM for 2-(1-cyclopentylmethyl)-1-(n-hexyl)-1H-benzimidazole (IC50 above 0.1 mM, isoform HO-1, at pH 7.4 and 37°C) [Kong 2015]; 0.1 mM for 2-(1-cyclopentylmethyl)-1-(n-heptyl)-1H-benzimidazole (IC50 above 0.1 mM, isoform HO-1, at pH 7.4 and 37°C) [Kong 2015]; 0.1 mM for 2-(1-cyclopentylmethyl)-1-(n-decyl)-1H-benzimidazole (IC50 above 0.1 mM, isoform HO-1, at pH 7.4 and 37°C) [Kong 2015]; 0.1 mM for 2-(1-cyclopentylmethyl)-1-(n-octadecyl)-1H-benzimidazole (IC50 above 0.1 mM, isoform HO-1, at pH 7.4 and 37°C) [Kong 2015]; 0.1 mM for 2-cyclohexylmethyl-1H-benzimidazole (IC50 above 0.1 mM, isoform HO-1, at pH 7.4 and 37°C) [Kong 2015]; 0.1 mM for 1-benzyl-2-cyclohexylmethyl-1H-benzimidazole hydrochloride (IC50 above 0.1 mM, isoform HO-1, at pH 7.4 and 37°C) [Kong 2015]; 0.1 mM for 2-cyclohexylmethyl-1-(4-methylbenzyl)-1H-benzimidazole (IC50 above 0.1 mM, isoform HO-1, at pH 7.4 and 37°C) [Kong 2015]; 0.1 mM for 1-chlorobenzyl-2-cyclohexylmethyl-1H-benzimidazole (IC50 above 0.1 mM, isoform HO-1, at pH 7.4 and 37°C) [Kong 2015]; 0.1 mM for 1-bromobenzyl-2-cyclohexylmethyl-1H-benzimidazole (IC50 above 0.1 mM, isoform HO-1, at pH 7.4 and 37°C) [Kong 2015]; 0.1 mM for 2-cyclohexylmethyl-1-(n-hexyl)-1H-benzimidazole (IC50 above 0.1 mM, isoform HO-1, at pH 7.4 and 37°C) [Kong 2015]; 0.1 mM for 2-cyclohexylmethyl-1-(n-heptyl)-1H-benzimidazole (IC50 above 0.1 mM, isoform HO-1, at pH 7.4 and 37°C) [Kong 2015]; 0.1 mM for 2-cyclohexylmethyl-1-(n-decyl)-1H-benzimidazole (IC50 above 0.1 mM, isoform HO-1, at pH 7.4 and 37°C) [Kong 2015]; 0.1 mM for 2-(norborn-2-yl)methyl-1H-benzimidazole (IC50 above 0.1 mM, isoform HO-1, at pH 7.4 and 37°C) [Kong 2015]; 0.1 mM for 1-benzyl-2-(norborn-2-yl)methyl-1H-benzimidazole (IC50 above 0.1 mM, isoform HO-1, at pH 7.4 and 37°C) [Kong 2015]; 0.1 mM for 1-(4-methylbenzyl)-2-(norborn-2-yl)methyl-1H-benzimidazole (IC50 above 0.1 mM, isoform HO-1, at pH 7.4 and 37°C) [Kong 2015]; 0.1 mM for 1-(4-chlorobenzyl)-2-(2-norbornylmethyl)-1H-benzimidazole (IC50 above 0.1 mM, isoform HO-1, at pH 7.4 and 37°C) [Kong 2015]; 0.1 mM for 1-(4-bromobenzyl)-2-(norborn-2-yl)methyl-1H-benzimidazole (IC50 above 0.1 mM, isoform HO-1, at pH 7.4 and 37°C) [Kong 2015]; 0.1 mM for 1-(n-hexyl)-2-(norborn-2-yl)methyl-1H-benzimidazole (IC50 above 0.1 mM, isoform HO-1, at pH 7.4 and 37°C) [Kong 2015]
IC50 in Rattus norvegicus: 0.1 mM for 1-(n-heptyl)-2-(norborn-2-yl)methyl-1H-benzimidazole (IC50 above 0.1 mM, isoform HO-1, at pH 7.4 and 37°C) [Kong 2015]; 0.1 mM for 2-(1H-imidazol-1-yl)methyl-1H-benzimidazole (IC50 above 0.1 mM, isoform HO-2, at pH 7.4 and 37°C) [Kong 2015]; 0.1 mM for 2-(N-morpholinyl)methyl-1H-benzimidazole (IC50 above 0.1 mM, isoform HO-2, at pH 7.4 and 37°C) [Kong 2015]; 0.1 mM for 1-(4-methylbenzyl)-2-(N-morpholinyl)methyl-1H-benzimidazole (IC50 above 0.1 mM, isoform HO-2, at pH 7.4 and 37°C) [Kong 2015]; 0.1 mM for 2-cyclopentylmethyl-1H-benzimidazole (IC50 above 0.1 mM, isoform HO-2, at pH 7.4 and 37°C) [Kong 2015]; 0.1 mM for 2-(1-cyclopentylmethyl)-1-(n-heptyl)-1H-benzimidazole (IC50 above 0.1 mM, isoform HO-2, at pH 7.4 and 37°C) [Kong 2015]; 0.1 mM for 2-(1-cyclopentylmethyl)-1-(n-decyl)-1H-benzimidazole (IC50 above 0.1 mM, isoform HO-2, at pH 7.4 and 37°C) [Kong 2015]; 0.1 mM for 2-(1-cyclopentylmethyl)-1-(n-octadecyl)-1H-benzimidazole (IC50 above 0.1 mM, isoform HO-2, at pH 7.4 and 37°C) [Kong 2015]; 0.1 mM for 2-cyclohexylmethyl-1H-benzimidazole (IC50 above 0.1 mM, isoform HO-2, at pH 7.4 and 37°C) [Kong 2015]; 0.1 mM for 2-cyclohexylmethyl-1-(n-decyl)-1H-benzimidazole (IC50 above 0.1 mM, isoform HO-2, at pH 7.4 and 37°C) [Kong 2015]
KM in Rattus norvegicus: 0.04 mM for heme [Maines 1977a]; 0.005 mM for protoheme IX (enzyme from spleen and liver) [Schacter 1978]; 0.017 mM for Fe-heme [Maines 1977b]; 0.125 mM for Co-heme [Maines 1977b]; 0.0009 mM for protoheme [Kutty 1982]; 0.01 mM for hematoheme [Kutty 1982]; 0.01 mM for hemin (intestinal enzyme) [Rosenberg 1989]; 0.00024 mM for heme (heme oxygenase-1) [Ryter 2002]; 0.00067 mM for heme (heme oxygenase-2) [Ryter 2002]
Specific activity in Rattus norvegicus: 0.075-0.1 µmol/min/mg (liver heme oxygenase from Co-treated animals, 2 fractions during purification) [Yoshida 1979]; 12.7 µmol/min/mg [Maines 1977a]; assay procedure [Schacter 1978]; 0.05 µmol/min/mg (hematoheme oxidation) [Kutty 1982]; 0.052 µmol/min/mg (protoheme oxidation) [Kutty 1982]; 0.067 µmol/min/mg (testicular heme oxygenase-2) [Trakshel 1986]; 0.11 µmol/min/mg (liver heme oxygenase-1) [Trakshel 1986]; 0.095 µmol/min/mg (testis heme oxygenase-2) [Trakshel 1989]; 0.104 µmol/min/mg (liver heme oxygenase-1) [Trakshel 1989]; 4.712 µmol/min/mg (HO-2) [Sugishima 2007]; 8.413 µmol/min/mg (HO-1) [Sugishima 2007]; transcription factor activation activity of recombinant wild-type and mutant enzymes, overview [Lin 2007]; 0.000015 µmol/min/mg (cavernous tissue of sildenafil-treated rats) [Aziz 2008]; activity in nonexposed control and SnPP-IX/CCl4-exposed liver tissue, overview [Eipel 2007]; 0.00004 µmol/min/mg (spleen microsomes, pH 7.4, 37°C) [Sorrenti 2012]
Function in Rattus norvegicus: physiological function (inducible form of HO-1, biliverdin, and CO possess generalized endogenous anti-inflammatory activities and provide protection against intestinal ischemia/reperfusion injury. Exogenous HO-1 expression, as well as exogenously administered CO and biliverdin, have potent cytoprotective effects on intestinal ischemia/reperfusion injury as well) [Nakao 2008]; physiological effects of angiotensin II with and without tin mesoporphyrin on renal and aortic HO-1 activity, overview [Nath 2010]; modulation of HO catalysis by ligands targeting the critical distal pocket structure, overview [Matsui 2010]; evolution (bacterial HmuO and mammalian heme oxygenases are similar in their reaction mechanisms and structures) [Unno 2012]; malfunction (mutation of the distal Asp decreases the verdoheme ring opening activity) [Unno 2012]; heme oxygenase is an enzyme that catalyzes the regiospecific conversion of heme to biliverdin IXalpha, carbon monoxide, and free Fe(II). Heme degradation by heme oxygenase proceeds through three successive steps of O2 activation. The first step is formation of alpha-meso-hydroxyheme from from heme, second formation of verdoheme from alpha-meso-hydroxyheme, the third step is the ring opening of verdoheme, Only alpha-verdoheme with the O atom in its alpha position, and not beta-, gamma-, or delta-verdoheme, is converted to biliverdin. The third step, like the first, shows regiospecificity, the distal Asp plays an important role in this step, similar to the first. The substrate heme is sandwiched between two helices, termed the proximal and distal helices [Unno 2012]; physiological function (pharmacological induction of Hmox1 significantly ameliorates the effects of amyloid-beta1-42 in rat primary hippocampal neurons) [Hettiarachchi 2014]
Expression in Rattus norvegicus: up-regulated (pretreatment with hemoglobin induces HO-1 and significantly reduces systemic inflammations associated with plasma concentrations of TNFalpha levels due to intestinal ischemia/reperfusion injury) [Nakao 2008]; up-regulated (renal HO-1 is induced by angiotensin II, ANG II, when given in high doses) [Nath 2010]
Localisation in Rattus norvegicus: microsome [Yoshida 1979, Maines 1977a, Schacter 1978, Frydman 1981, Tomaro 1984, Kutty 1982, Rosenberg 1989, Yoshinaga 1982b, Hsu 2006, Roman 2007, Vlahakis 2009, Rahman 2010, Nath 2010, Vlahakis 2013, Sorrenti 2012, Noguchi 1982]; mitochondrion (liver, 7% of microsomal activity) [Kutty 1982]; cytoplasm [Immenschuh 2003]; mitochondrion [Immenschuh 2003]; nucleus [Immenschuh 2003]; peroxisome [Immenschuh 2003]; effect of nuclear localization of HO-1oncell viability [Lin 2007]; nucleus (in response to different stimuli, e.g. hypoxia by 3% oxygen or incubation with hemin or heme-hemopexin, HO-1 can migrate to the nucleus. Nuclear translocation is associated with truncation of the C-terminus of HO-1 by 52 amino acids, the C-terminal region of HO-1 inhibits the nuclear import) [Lin 2007]; smooth endoplasmic reticulum (full-length HO-1 is an integral membrane protein) [Lin 2007]
Source tissue in Rattus norvegicus: liver [Yoshida 1979, Maines 1977a, Schacter 1978, Frydman 1981, Tomaro 1984, Kutty 1982, Trakshel 1989, Braggins 1986, Yoshinaga 1982b, Christova 2002, Kawakami 2006, Zheng 2008, Noguchi 1982]; brain [Schacter 1978, Rahman 2010, Roman 2010, Vlahakis 2013, Kong 2015]; heart [Schacter 1978, Kawakami 2006]; kidney [Schacter 1978, Kawakami 2006, Nath 2010]; lung [Schacter 1978, Kawakami 2006]; macrophage (peritoneal, alveolar) [Schacter 1978]; marrow [Schacter 1978]; small intestine mucosa [Schacter 1978]; spleen [Schacter 1978, Yoshinaga 1982b, Roman 2007, Vlahakis 2006, Rahman 2010, Roman 2010, Vlahakis 2013, Sorrenti 2012, Kong 2015]; testis [Trakshel 1986, Trakshel 1989]; spleen (heme oxygenase-1 and 2, relative ratio 5/1) [Braggins 1986]; small intestine epithelium [Rosenberg 1989]; kidney (heme oxygenase-3) [Botros 2002]; kidney (high level of heme oxygenase-2 in the outer medulla followed by inner medulla/papilla and cortex, heme oxygenase-1 is barely detectable in tissue from untreated animals but increases strongly in SnCl2 treated animals) [Botros 2002]; mucosa (increased expression on inflammation, particularly in infiltrating cells) [Wagener 2003]; skin (increased expression on inflammation, particularly in infiltrating cells) [Wagener 2003]; liver (enzyme is constitutively expressed in Kupffer cells, inducible in hepatocytes) [Immenschuh 2003]; testis (HO-1) [Hsu 2006]; basophilic leukemia cell line [Yasui 2007]; RBL-2H3 cell [Yasui 2007]; brain (isozyme HO-2) [Roman 2007]; spleen (isozyme HO-1) [Roman 2007]; small intestine [Kawakami 2006]; PC-12 cell (a adrenal pheochromocytoma cell line) [Li 2007]; colon [Horvath 2008]; vascular smooth muscle cell [Pae 2007]; adrenal cortex (constitutive expression of HO-2) [Grion 2007]; neutrophil (neutrophil HO-1 expression is similar in rats receiving burn injury alone compared with shams gavaged with saline, however, as compared with rats receiving EtOH intoxication, neutrophil HO-1 expression in burn rats is significantly decreased. Furthermore, a significant decrease in neutrophil HO-1 expression is observed in rats receiving a combined insult of EtOH intoxication and burn injury compared with rats receiving either sham or burn injury alone) [Li 2008a]; cavernous artery [Aziz 2008]; penis (expression and immunohistochemic analysis in veno-occlusive priapism, overview) [Jin 2008]; vascular smooth muscle [Jin 2008]; liver (parenchymal cells) [Eipel 2007]; C6 glioma cell [Chow 2008, Hsieh 2008]
Source tissue in Rattus norvegicus: glioma cell [Chow 2008]; glioblastoma cell [Hsieh 2008]; kidney (HO-1 and HO-2 contents, immunohistochemic analysis, overview) [Li Volti 2007]; brain (HO-2) [Vlahakis 2009]; spleen (HO-1) [Vlahakis 2009]; forebrain (HO-1 mRNA levels are 66% of those in liver) [Zheng 2008]; expression of HO-1 is tissue-specific, and there is a correspondence between levels of HO-1 mRNA and protein [Zheng 2008]; skeletal muscle (is slightly detectable in the abdominal skeletal muscle) [Zheng 2008]; spleen (highest expression of HO-1 mRNA levels in the spleen, 6.6fold of those in the liver) [Zheng 2008]

Enzyme: EC 1.14.14.18: heme oxygenase (biliverdin-producing).

References:
[Yoshida 1979] Yoshida, T.; Kikuchi, G. Purification and properties of heme oxygenase from rat liver microsomes (1979), J. Biol. Chem., 254, 4487-4491.
[Maines 1977a] Maines, M.D.; Ibrahim, N.G.; Kappas, A. Solubilization and partial purification of heme oxygenase from rat liver (1977), J. Biol. Chem., 252, 5900-5903.
[Schacter 1978] Schacter, B.A. Assay of microsomal heme oxygenase in liver and spleen (1978), Methods Enzymol., 52, 367-372.
[Frydman 1981] Frydman, R.B.; Tomaro, M.L.; Buldain, G.; Awruch, J.; Diaz, L.; Frydman, B. Specificity of heme oxygenase: a study with synthetic hemins (1981), Biochemistry, 20, 5177-5182.
[Tomaro 1984] Tomaro, M.L.; Frydman, R.B.; Frydman, B.; Pandey, R.K.; Smith, K.M. The oxidation of hemins by microsomal heme oxygenase. Structural requirements for the retention of substrate activity (1984), Biochim. Biophys. Acta, 791, 342-349.
[Maines 1977b] Maines, M.D.; Kappas, A. Enzymatic oxidation of cobalt protoporphyrin IX: observations on the mechanism of heme oxygenase action (1977), Biochemistry, 16, 419-423.
[Kutty 1982] Kutty, R.K.; Maines, M.D. Oxidation of heme c derivatives by purified heme oxygenase. Evidence for the presence of one molecular species of heme oxygenase in the rat liver (1982), J. Biol. Chem., 257, 9944-9952.
[Trakshel 1986] Trakshel, G.M.; Kutty, R.K.; Maines, M.D. Purification and characterization of the major constitutive form of testicular heme oxygenase. The noninducible isoform (1986), J. Biol. Chem., 261, 11131-11137.
[Trakshel 1989] Trakshel, G.M.; Maines, M.D. Multiplicity of heme oxygenase isozymes. HO-1 and HO-2 are different molecular species in rat and rabbit (1989), J. Biol. Chem., 264, 1323-1328.
[Braggins 1986] Braggins, P.E.; Trakshel, G.M.; Kutty, R.K.; Maines, M.D. Characterization of two heme oxygenase isoforms in rat spleen: comparison with the hematin-induced and constitutive isoforms of the liver (1986), Biochem. Biophys. Res. Commun., 141, 528-533.
[Rosenberg 1989] Rosenberg, D.W.; Kappas, A. Characterization of heme oxygenase in the small intestinal epithelium (1989), Arch. Biochem. Biophys., 274, 471-480.
[Yoshinaga 1982b] Yoshinaga, T.; Sassa, S.; Kappas, A. The oxidative degradation of heme c by the microsomal heme oxygenase system (1982), J. Biol. Chem., 257, 7803-7807.
[Botros 2002] Botros, F.T.; Laniado-Schwartzmann, M.; Abraham, N.G. Regulation of cyclooxygenase- and cytochrome P450-derived eicosanoids by heme oxygenase in the rat kidney (2002), Hypertension, 39, 639-644.
[Christova 2002] Christova, T.Y.; Duridanova, D.B.; Setchenska, M.S. Enhanced heme oxygenase activity increases the antioxidant defense capacity of guinea pig liver upon acute cobalt chloride loading: comparison with rat liver (2002), Comp. Biochem. Physiol. C, 131, 177-184.
[Ryter 2002] Ryter, S.W.; Otterbein, L.E.; Morse, D.; Choi, A.M.K. Heme oxygenase/carbon monoxide signaling pathways: Regulation and functional significance (2002), Mol. Cell. Biochem., 234-235, 249-263.
[Wagener 2003] Wagener, F.A.; van Beurden, H.E.; von den Hoff, J.W.; Adema, G.J.; Figdor, C.G. The heme-heme oxygenase system: a molecular switch in wound healing (2003), Blood, 102, 521-528.
[Immenschuh 2003] Immenschuh, S.; Baumgart-Vogt, E.; Tan, M.; Iwahara, S.; Ramadori, G.; Fahimi, H.D. Differential cellular and subcellular localization of heme-binding protein 23/peroxiredoxin I and heme oxygenase-1 in rat liver (2003), J. Histochem. Cytochem., 51, 1621-1631.
[Hsu 2006] Hsu, M.; Muchova, L.; Morioka, I.; Wong, R.J.; Schroeder, H.; Stevenson, D.K. Tissue-specific effects of statins on the expression of heme oxygenase-1 in vivo (2006), Biochem. Biophys. Res. Commun., 343, 738-744.
[Yasui 2007] Yasui, Y.; Nakamura, M.; Onda, T.; Uehara, T.; Murata, S.; Matsui, N.; Fukuishi, N.; Akagi, R.; Suematsu, M.; Akagi, M. Heme oxygenase-1 inhibits cytokine production by activated mast cells (2007), Biochem. Biophys. Res. Commun., 354, 485-490.
[Sugishima 2007] Sugishima, M.; Higashimoto, Y.; Oishi, T.; Takahashi, H.; Sakamoto, H.; Noguchi, M.; Fukuyama, K. X-ray crystallographic and biochemical characterization of the inhibitory action of an imidazole-dioxolane compound on heme oxygenase (2007), Biochemistry, 46, 1860-1867.
[Roman 2007] Roman, G.; Riley, J.G.; Vlahakis, J.Z.; Kinobe, R.T.; Brien, J.F.; Nakatsu, K.; Szarek, W.A. Heme oxygenase inhibition by 2-oxy-substituted 1-(1H-imidazol-1-yl)-4-phenylbutanes: Effect of halogen substitution in the phenyl ring (2007), Bioorg. Med. Chem., 15, 3225-3234.
[Kawakami 2006] Kawakami, T.; Takahashi, T.; Shimizu, H.; Nakahira, K.; Takeuchi, M.; Katayama, H.; Yokoyama, M.; Morita, K.; Akagi, R.; Sassa, S. Highly liver-specific heme oxygenase-1 induction by interleukin-11 prevents carbon tetrachloride-induced hepatotoxicity (2006), Int. J. Mol. Med., 18, 537-546.
[Vlahakis 2006] Vlahakis, J.Z.; Kinobe, R.T.; Bowers, R.J.; Brien, J.F.; Nakatsu, K.; Szarek, W.A. Imidazole-dioxolane compounds as isozyme-selective heme oxygenase inhibitors (2006), J. Med. Chem., 49, 4437-4441.
[Li 2007] Li, H.Y.; Zhong, Y.F.; Wu, S.Y.; Shi, N. NF-E2 related factor 2 activation and heme oxygenase-1 induction by tert-butylhydroquinone protect against deltamethrin-mediated oxidative stress in PC12 cells (2007), Chem. Res. Toxicol., 20, 1242-1251.
[Horvath 2008] Horvath, K.; Varga, C.; Berko, A.; Posa, A.; Laszlo, F.; Whittle, B.J. The involvement of heme oxygenase-1 activity in the therapeutic actions of 5-aminosalicylic acid in rat colitis (2008), Eur. J. Pharmacol., 581, 315-323.
[Pae 2007] Pae, H.O.; Jeong, G.S.; Jeong, S.O.; Kim, H.S.; Kim, S.A.; Kim, Y.C.; Yoo, S.J.; Kim, H.D.; Chung, H.T. Roles of heme oxygenase-1 in curcumin-induced growth inhibition in rat smooth muscle cells (2007), Exp. Mol. Med., 39, 267-277.
[Lin 2007] Lin, Q.; Weis, S.; Yang, G.; Weng, Y.H.; Helston, R.; Rish, K.; Smith, A.; Bordner, J.; Polte, T.; Gaunitz, F.; Dennery, P.A. Heme oxygenase-1 protein localizes to the nucleus and activates transcription factors important in oxidative stress (2007), J. Biol. Chem., 282, 20621-20633.
[Grion 2007] Grion, N.; Repetto, E.M.; Pomeraniec, Y.; Calejman, C.M.; Astort, F.; Sanchez, R.; Pignataro, O.P.; Arias, P.; Cymeryng, C.B. Induction of nitric oxide synthase and heme oxygenase activities by endotoxin in the rat adrenal cortex: involvement of both signaling systems in the modulation of ACTH-dependent steroid production (2007), J. Endocrinol., 194, 11-20.
[Li 2008a] Li, X.; Schwacha, M.G.; Chaudry, I.H.; Choudhry, M.A. Heme oxygenase-1 protects against neutrophil-mediated intestinal damage by down-regulation of neutrophil p47phox and p67phox activity and O2-production in a two-hit model of alcohol intoxication and burn injury (2008), J. Immunol., 180, 6933-6940.
[Aziz 2008] Aziz, M.T.A.; Mostafa, T.; Atta, H.; Rashed, L.; Marzouk, S.A.; Obaia, E.M.; Sabry, D.; Hassouna, A.A.; El-Shehaby, A.M.; Aziz, A.T. The role of PDE5 inhibitors in heme oxygenase-cGMP relationship in rat cavernous tissues (2008), J. Sex Med., 5, 1636-1645.
[Jin 2008] Jin, Y.C.; Gam, S.C.; Jung, J.H.; Hyun, J.S.; Chang, K.C.; Hyun, J.S. Expression and activity of heme oxygenase-1 in artificially induced low-flow priapism in rat penile tissues (2008), J. Sex Med., 5, 1876-1882.
[Eipel 2007] Eipel, C.; Eisold, M.; Schuett, H.; Vollmar, B. Inhibition of heme oxygenase-1 protects against tissue injury in carbon tetrachloride exposed livers (2007), J. Surg. Res., 139, 113-120.
[Chow 2008] Chow, J.M.; Huang, G.C.; Lin, H.Y.; Shen, S.C.; Yang, L.Y.; Chen, Y.C. Cytotoxic effects of metal protoporphyrins in glioblastoma cells: roles of albumin, reactive oxygen species, and heme oxygenase-1 (2008), Toxicol. Lett., 177, 97-107.
[Hsieh 2008] Hsieh, C.H.; Jeng, S.F.; Hsieh, M.W.; Chen, Y.C.; Rau, C.S.; Lu, T.H.; Chen, S.S. Statin-induced heme oxygenase-1 increases NF-kappaB activation and oxygen radical production in cultured neuronal cells exposed to lipopolysaccharide (2008), Toxicol. Sci., 102, 150-159.
[Li Volti 2007] Li Volti, G.; Sorrenti, V.; Murabito, P.; Galvano, F.; Veroux, M.; Gullo, A.; Acquaviva, R.; Stacchiotti, A.; Bonomini, F.; Vanella, L.; Di Giacomo, C. Pharmacological induction of heme oxygenase-1 inhibits iNOS and oxidative stress in renal ischemia-reperfusion injury (2007), Transplant. Proc., 39, 2986-2991.
[Vlahakis 2009] Vlahakis, J.Z.; Hum, M.; Rahman, M.N.; Jia, Z.; Nakatsu, K.; Szarek, W.A. Synthesis and evaluation of imidazole-dioxolane compounds as selective heme oxygenase inhibitors: effect of substituents at the 4-position of the dioxolane ring (2009), Bioorg. Med. Chem., 17, 2461-2475.
[Zheng 2008] Zheng, J.; Tian, Q.; Hou, W.; Watts, J.A.; Schrum, L.W.; Bonkovsky, H.L. Tissue-specific expression of ALA synthase-1 and heme oxygenase-1 and their expression in livers of rats chronically exposed to ethanol (2008), FEBS Lett., 582, 1829-1834.
[Nakao 2008] Nakao, A.; Kaczorowski, D.J.; Sugimoto, R.; Billiar, T.R.; McCurry, K.R. Application of heme oxygenase-1, carbon monoxide and biliverdin for the prevention of intestinal ischemia/reperfusion injury (2008), J. Clin. Biochem. Nutr., 42, 78-88.
[Rahman 2010] Rahman, M.N.; Vlahakis, J.Z.; Roman, G.; Vukomanovic, D.; Szarek, W.A.; Nakatsu, K.; Jia, Z. Structural characterization of human heme oxygenase-1 in complex with azole-based inhibitors (2010), J. Inorg. Biochem., 104, 324-330.
[Nath 2010] Nath, K.A.; Hernandez, M.C.; Croatt, A.J.; Katusic, Z.S.; Juncos, L.A. Heme oxygenase activity as a determinant of the renal hemodynamic response to low-dose ANG II (2010), Am. J. Physiol. Regul. Integr. Comp. Physiol., 299, R1183-R1191.
[Roman 2010] Roman, G.; Rahman, M.; Vukomanovic, D.; Jia, Z.; Nakatsu, K.; Szarek, W. Heme oxygenase inhibition by 2-oxy-substituted 1-azolyl-4-phenylbutanes: effect of variation of the azole moiety. X-ray crystal structure of human heme oxygenase-1 in complex with 4-phenyl-1-(1H-1,2,4-triazol-1-yl)-2-butanone (2010), Chem. Biol. Drug Des., 75, 68-90.
[Matsui 2010] Matsui, T.; Iwasaki, M.; Sugiyama, R.; Unno, M.; Ikeda-Saito, M. Dioxygen activation for the self-degradation of heme: reaction mechanism and regulation of heme oxygenase (2010), Inorg. Chem., 49, 3602-3609.
[Vlahakis 2013] Vlahakis, J.Z.; Vukomanovic, D.; Nakatsu, K.; Szarek, W.A. Selective inhibition of heme oxygenase-2 activity by analogs of 1-(4-chlorobenzyl)-2-(pyrrolidin-1-ylmethyl)-1H-benzimidazole (clemizole): exploration of the effects of substituents at the N-1 position (2013), Bioorg. Med. Chem., 21, 6788-6795.
[Sorrenti 2012] Sorrenti, V.; Guccione, S.; Di Giacomo, C.; Modica, M.N.; Pittala, V.; Acquaviva, R.; Basile, L.; Pappalardo, M.; Salerno, L. Evaluation of imidazole-based compounds as heme oxygenase-1 inhibitors (2012), Chem. Biol. Drug Des., 80, 876-886.
[Unno 2012] Unno, M.; Matsui, T.; Ikeda-Saito, M. Crystallographic studies of heme oxygenase complexed with an unstable reaction intermediate, verdoheme (2012), J. Inorg. Biochem., 113, 102-109.
[Kong 2015] Kong, X.; Vukomanovic, D.; Nakatsu, K.; Szarek, W.A. Structure-activity relationships of 1,2-disubstituted benzimidazoles: selective inhibition of heme oxygenase-2 activity (2015), ChemMedChem, 10, 1435-1441.
[Noguchi 1982] Noguchi, M.; Yoshida, T.; Kikuchi, G. Identification of the product of heme degradation catalyzed by the heme oxygenase system as biliverdin IXalpha by reversed-phase high-performance liquid chromatography (1982), J. Biochem., 91, 1479-1483 .
[Hettiarachchi 2014] Hettiarachchi, N.; Dallas, M.; Al-Owais, M.; Griffiths, H.; Hooper, N.; Scragg, J.; Boyle, J.; Peers, C. Heme oxygenase-1 protects against Alzheimers amyloid-beta(1-42)-induced toxicity via carbon monoxide production (2014), Cell Death Dis., 5, e1569 .